Text mining of the figure suggests these Homo sapiens genes: SERPINE1, AKT1, AKT2, AKT3, MAPK3, TGFB1, TGFB2, TGFB3, ITK, SLC22A3

Caption: Mechanisms by which plasminogen activator inhibitor-1 (PAI-1) contributes to treatment resistance and the potential therapeutic effect of TM5614. (A) Radiotherapy: Radioresistant cancer cells upregulate PAI-1 expression, which induces epithelial-to-mesenchymal transition (EMT) via TGF-β, and activates the AKT and ERK1/2 signaling pathways, leading to the inhibition of apoptosis. (B) Chemotherapy: Myofibroblastic cancer-associated fibroblasts (CAF) that secrete PAI-1 and TGF-β, attenuating cisplatin efficacy against lung cancer cells through TGF-β-mediated EMT. (C) Targeted therapy: PAI-1 activates integrin signaling pathways in drug-tolerant persister cells, promoting EMT through the integrin but not the TGF-β signaling pathway
Paper: Role of PAI-1 in the progression and treatment resistance of non-small cell lung cancer. Takeshi Masuda, et al. Biomed J. 2026 Feb;49(1). PMC12859764, F1
Pathway figure: Mechanisms by which plasminogen activator inhibitor-1 (PAI-1) contributes to treatment resistance and the potential therapeutic effect of TM5614
